# fatty acid:hydroperoxide oxidoreductase (RH-hydroxylating)
KEGG reaction R09741

Equation:
Fatty acid + Hydrogen peroxide <=> 3-Hydroxy fatty acid + H2O

Compounds:
H2O (C00001, H2O)
Hydrogen peroxide (C00027, H2O2)
Fatty acid (C00162, CHO2R)
3-Hydroxy fatty acid (C19861)

Enzymes:
fatty-acid peroxygenase (EC 1.11.2.4)

Cross-references:
RHEA: 48387
